Regulon: DVU2394 regulon
Species: Desulfomicrobium baculatum DSM 4028
Database: RegPrecise 3
Biological process: Energy metabolism
Regulator family: Fis
Regulator locus tag: Dbac_3323
Regulog: DVU2394 - Desulfovibrionales
Regulator type: Transcription factor
Size: 12 genes in 3 operons
Method: comparative genomics reconstruction; positions are relative to the first gene's start codon

Regulated operons:
Operon hdrC-hdrB-hdrA-hdrD-Dbac_0852-Dbac_0853-Dbac_0854-Dbac_0855
  Sites: TGTATCAATTTGGATCA at -84 (score 4.8); TGTGTCAAAAAGGTTCA at -50 (score 4.3)
  hdrC (Dbac_0848): CoB--CoM heterodisulfide reductase subunit C (EC 1.8.98.1)
  hdrB (Dbac_0849): CoB--CoM heterodisulfide reductase subunit B (EC 1.8.98.1)
  hdrA (Dbac_0850): CoB--CoM heterodisulfide reductase subunit A (EC 1.8.98.1)
  hdrD (Dbac_0851): CoB--CoM heterodisulfide reductase subunit D (EC 1.8.98.1)
  Dbac_0852: coenzyme F420 hydrogenase/dehydrogenase beta subunit domain protein
  Dbac_0853: heterodisulfide reductase, iron-sulfur binding subunit, putative
  Dbac_0854: oxidoreductase FAD/NAD(P)-binding domain protein
  Dbac_0855: Rubrerythrin
Operon adh
  Sites: TGAGTCATTTTGACTCA at -264 (score 5.3); AGGATCAAAGTGATACA at -230 (score 4.7)
  adh (Dbac_3326): Alcohol dehydrogenase (EC 1.1.1.1); Acetaldehyde dehydrogenase (EC 1.2.1.10)
Operon adh-Dbac_3324-Dbac_3323
  Sites: TGTATCACTTTGATCCT at -282 (score 4.7); TGAGTCAAAATGACTCA at -248 (score 5.3)
  adh (Dbac_3325): Alcohol dehydrogenase (EC 1.1.1.1); Acetaldehyde dehydrogenase (EC 1.2.1.10)
  Dbac_3324: PAS/PAC sensor signal transduction histidine kinase
  Dbac_3323: two component, sigma54 specific, transcriptional regulator, Fis family
